SALL4: innate immunity interactions
Curated in InnateDB. Organism: Homo sapiens.

- SALL4 interacts with ELAVL1 (physical association; SALL4 rna). anti bait coimmunoprecipitation, epithelial cell, cervical cell line, PMID 19322201